L20_leader regulon
Staphylococcus aureus subsp. aureus N315, RegPrecise 3

Biological process: Ribosome biogenesis
Regulator family: RF00558
Regulog: L20_leader - Staphylococcaceae
Regulator type: RNA regulatory element
Size: 3 genes in 1 operons
Method: comparative genomics reconstruction; positions are relative to the first gene's start codon

Regulated operons:
- infC-rpmI-rplT. Element: ACGAACCAAGTAGAA... at -164 (score 86). Genes: infC (SA1504): Translation initiation factor 3; rpmI (SA1503): LSU ribosomal protein L35p; rplT (SA1502): LSU ribosomal protein L20p.
